Pathway: LPS lipid A biosynthesis
Organism: Burkholderia thailandensis (strain ATCC 700388 / DSM 13276 / CCUG 48851 / CIP 106301 / E264)

Class: Bacterial outer membrane biogenesis

Member: Bifunctional protein GlmU, gene glmU (BTH_I0289), UniProt Q2T1V2, EC 2.7.7.23, 2.3.1.157
  alpha-D-glucosamine 1-phosphate + acetyl-CoA = N-acetyl-alpha-D-glucosamine 1-phosphate + CoA + H(+) [RHEA:13725]
  N-acetyl-alpha-D-glucosamine 1-phosphate + UTP + H(+) = UDP-N-acetyl-alpha-D-glucosamine + diphosphate [RHEA:13509]
  Cofactors: Mg(2+)
  Location: Cytoplasm
  Evidence for the pathway: by sequence model
Member: Lipid-A-disaccharide synthase, gene lpxB (BTH_I2040), UniProt Q2SWY5, EC 2.4.1.182
  a lipid X + a UDP-2-N,3-O-bis[(3R)-3-hydroxyacyl]-alpha-D-glucosamine = a lipid A disaccharide + UDP + H(+) [RHEA:67828]
  Evidence for the pathway: by sequence model
Member: UDP-3-O-acylglucosamine N-acyltransferase, gene lpxD (BTH_I2037), UniProt Q2SWY8, EC 2.3.1.191
  a UDP-3-O-[(3R)-3-hydroxyacyl]-alpha-D-glucosamine + a (3R)-hydroxyacyl-[ACP] = a UDP-2-N,3-O-bis[(3R)-3-hydroxyacyl]-alpha-D-glucosamine + holo-[ACP] + H(+) [RHEA:53836]
  Function: Catalyzes the N-acylation of UDP-3-O-acylglucosamine using 3-hydroxyacyl-ACP as the acyl donor. Is involved in the biosynthesis of lipid A, a phosphorylated glycolipid that anchors the lipopolysaccharide to the outer membrane of the cell.
  Evidence for the pathway: by sequence model
